microRNA: mmu-miR-1970
Species: Mus musculus
Database: miRTarBase
Content: experimentally tested microRNA to target interactions; genes are those of the organism named

Weak evidence from HITS-CLIP, PMID 21258322 (4):
Ddhd2, Insig2, Zfp385c, Tacc1

Weak evidence from HITS-CLIP, PMID 23142080 (5):
- Col8a1 (collagen, type VIII, alpha 1)
- Serpine1 (serine (or cysteine) peptidase inhibitor, clade E, member 1)
- Tagap (T cell activation Rho GTPase activating protein)
- Tagap1 (T cell activation GTPase activating protein 1)
- Rcn3 (reticulocalbin 3, EF-hand calcium binding domain)

Weak evidence from HITS-CLIP, PMID 23597149 (6):
- Epha7 (Eph receptor A7)
- Ifi44 (interferon-induced protein 44)
- Man2a2 (mannosidase 2, alpha 2)
- Podn (podocan)
- Supt7l (SPT7-like, STAGA complex gamma subunit)
- Zeb2 (zinc finger E-box binding homeobox 2)

Weak evidence from HITS-CLIP, PMID 25083871 (2):
Vash1 Adpgk
